Predicted human protein complexes, hu.MAP 2.0, confidence level 4 of 5 (1 is the highest)

Complex 02181: H2BC18, SDAD1, RBMX2, RBM34, MECP2
Complex 02182: NUDCD3, KLHL25, EMID1, ENC1, CAP2
Complex 02183: NAP1L3, NOLC1, FAM9A, NAF1
Complex 02185: PIKFYVE, VAC14, FIG4
Complex 02186: LMNB2, RRP7A, SPARC, APEH, NOL6
Complex 02189: SMCHD1, LRIF1, ERC1, CBY2, TSHB
Complex 02190: ANKRD29, PABIR2, UBP1
Complex 02193: AFAP1, EXT2, INVS
Complex 02194: SPECIALin_UniProt_but_no_gene, GTF2B, PRB1, CST2
Complex 02197: CCDC148, SCGB2A1
Complex 02198: NSD1, ZFX, ZFY
Complex 02202: IQCD, IQCG
Complex 02205: GRSF1, DDX10
Complex 02206: TCP11L2, MFSD4B, TUBA3D
Complex 02215: KLHL36, HMGN2
Complex 02217: TUBD1, TEDC1, TUBE1, TEDC2
Complex 02221: MAGOHB, RBM8A, MAGOH, CASC3, SDE2, FAF1, PYM1
Complex 02223: PLXNB2, CD320, TMX1
Complex 02226: ELAC2, SNU13
Complex 02230: POLD2, POLD3, REV3L, POLD4, AMZ1
Complex 02232: ZNF775, ZNF142, CACNG5
Complex 02234: LZTFL1, BBS1, BBS9, BBS4, BBS2, TTC8, BBS7, BBS5
Complex 02235: DCAF16, DCAF1, DDB1, DDA1
Complex 02237: EVA1A, GYPA
Complex 02240: PGPEP1, TNNT3
Complex 02241: NME1, IDI1
Complex 02242: ZNF282, ZNF746, ZNF783, ZNF398, ZNF212, ADO
Complex 02246: HSPA1B, ASAP3, CER1, CD96, LDB3
Complex 02247: NDUFA12, NDUFA13, NDUFB11, NDUFA10, MT-ND5, NDUFB5, NDUFV2, ACAD10, NDUFS2, NDUFS4, NDUFS6, NDUFS8, NDUFS1, NDUFA8, NDUFB8, NDUFB9, NDUFB7, NDUFV1, NDUFS3, NDUFB1
Complex 02249: RHOBTB1, APBB3, CST5
Complex 02250: RAB2A, RAB7A, RAB5A, RAP1B, RAB5B, RAB5C, CHM
Complex 02252: SUMF1, MESD, ARSA
Complex 02253: CC2D1B, SKAP1, SKAP2, SUGCT, PAX3
Complex 02256: MTIF2, PPA2
Complex 02257: FOXR2, ARNT2, NPAS1, ARNT, MYC
Complex 02258: DPY19L1, LDLRAD4, RNF168, FLCN
Complex 02262: RABGAP1L, CORO1A, RAD23B, TJAP1, CORO6
Complex 02264: TMEM45A, KCTD17, SLC1A3, KCTD2, KCTD5, POLK
Complex 02266: LAMTOR2, CCDC57, BORCS6, BORCS5, ODF2L
Complex 02268: PLPBP, PTBP2, ABCE1, UBA1, SF1